Relations of Homo sapiens PAK3 in HumanCyc, through Pathway Commons
Pathway Commons derived these pairs by rule from the database's reactions. Any PMIDs belong to those reactions, and may not test the pair.

PAK3 catalyses a step that follows the step catalysed by OGA [PMID 11788610].